Reaction: NADP(+) + p-aminodiphenylamine = para-Nitrosodiphenylamine + NADPH
Not balanced or not checked.

The same reaction in each source database:
- SABIO-RK: H+ + NADPH + 4-Nitroso-N-phenylaniline = NADP+ + 4-Aminodiphenylamine

Names: alcohol dehydrogenase (NADP(+))
EC numbers: 1.1.1.2 (alcohol dehydrogenase (NADP(+)))
Source identifiers: SABIO-RK 11764
MetaNetX MNXR130775
